MNXR137229: 3-oxoacyl-[acyl-carrier-protein] reductase

Reaction: 3-hydroxypalmitoyl-acp (MNXM10036) + NADP(+) (MNXM5) = 3-oxohexadecanoyl-acp (MNXM728603) + NADPH (MNXM738702)
Not balanced or not checked.
Compounds:
- 3-hydroxypalmitoyl-acp (MNXM10036; seedM:cpd16858)
- NADP(+) (MNXM5; chebi:58349), C21H25N7O17P3, charge -3, SMILES NC(=O)C1=CC=C[N+]([C@@H]2O[C@H](COP(=O)([O-])OP(=O)([O-])OC[C@H]3O[C@@H](N4C=NC5=C4N=CN=C5N)[C@H](OP(=O)([O-])[O-])[C@@H]3O)[C@@H](O)[C@H]2O)=C1
- 3-oxohexadecanoyl-acp (MNXM728603; seedM:cpd11485)
- NADPH (MNXM738702; chebi:57783), C21H26N7O17P3, charge -4, SMILES NC(=O)C1=CN([C@@H]2O[C@H](COP(=O)([O-])OP(=O)([O-])OC[C@H]3O[C@@H](N4C=NC5=C4N=CN=C5N)[C@H](OP(=O)([O-])[O-])[C@@H]3O)[C@@H](O)[C@H]2O)C=CC1

The same reaction in each source database:
- ModelSEED rxn12944 (3-oxoacyl-[acyl-carrier-protein] reductase; FAS2_7_2): NADPH + H+ + 3-oxohexadecanoyl-acp = NADP + 3-hydroxypalmitoyl-acp
- ModelSEED rxn30174 (Mitochondrial 3-oxoacyl-[acyl-carrier-protein] reductase; 3-oxoacyl-[acyl-carrier-protein] reductase; OAR1_7): NADPH + H+ + 3-oxohexadecanoyl-acp = NADP + 3-hydroxypalmitoyl-acp
